Dio3
Organism: Mus musculus
Type: Gene Ontology causal activity model
Gene products: Dio3, Thrb

Steps, upstream to downstream:
1. thyroxine 5-deiodinase activity, enabled by Dio3 [PMID 20203194]
   part of: thyroid hormone catabolic process [PMID 20203194]
   provides input for step 2 (Thrb nuclear receptor activity) [PMID 20203194]
2. nuclear receptor activity, enabled by Thrb [PMID 20203194]
   input: 3,3',5-triiodo-L-thyronine [PMID 20203194]
   is causally upstream of or within step 3 (apoptotic process) [PMID 20203194]
   Excess T3, sensed by this receptor, involved in apoptosis of cone cells
3. apoptotic process
   occurs in: retinal cone cell
   negatively regulates (-) retinal cone cell development [PMID 20203194] (apoptosis of cone cells)